Curated chemical-gene interactions, Comparative Toxicogenomics Database
Organism: Cavia porcellus

The compound binds to protein:
- HTR1B (PMID 11888550)

Effects on cell and tissue processes:
- 1-(1-naphthyl)piperazine inhibits the reaction [the compound results in increased negative regulation of colon smooth muscle contraction], in Colon (PMID 7556392)
- 1-(3-chlorophenyl)piperazine inhibits the reaction [the compound results in increased negative regulation of colon smooth muscle contraction], in Colon (PMID 7556392)
- 5-methoxy 3-(1,2,3,6-tetrahydro-4-pyridinyl)1H indole inhibits the reaction [the compound results in increased negative regulation of colon smooth muscle contraction], in Colon (PMID 7556392)
- 6-chloro-2-(1-piperazinyl)pyrazine inhibits the reaction [the compound results in increased negative regulation of colon smooth muscle contraction], in Colon (PMID 7556392)
- Ketanserin inhibits the reaction [the compound results in increased negative regulation of colon smooth muscle contraction], in Colon (PMID 7556392)
- mesulergine inhibits the reaction [the compound results in increased negative regulation of colon smooth muscle contraction], in Colon (PMID 7556392)
- Metergoline inhibits the reaction [the compound results in increased negative regulation of colon smooth muscle contraction], in Colon (PMID 7556392)
- Methiothepin inhibits the reaction [the compound results in increased negative regulation of colon smooth muscle contraction], in Colon (PMID 7556392)
- Methysergide inhibits the reaction [the compound results in increased negative regulation of colon smooth muscle contraction], in Colon (PMID 7556392)
- Mianserin inhibits the reaction [the compound results in increased negative regulation of colon smooth muscle contraction], in Colon (PMID 7556392)
- Ritanserin inhibits the reaction [the compound results in increased negative regulation of colon smooth muscle contraction], in Colon (PMID 7556392)
- the compound results in increased negative regulation of colon smooth muscle contraction, in Colon (PMID 7556392)
- spiroxatrine inhibits the reaction [the compound results in increased negative regulation of colon smooth muscle contraction], in Colon (PMID 7556392)
- Tropisetron inhibits the reaction [the compound results in increased negative regulation of colon smooth muscle contraction], in Colon (PMID 7556392)
- Yohimbine analog inhibits the reaction [the compound results in increased negative regulation of colon smooth muscle contraction], in Colon (PMID 7556392)
- Yohimbine inhibits the reaction [the compound results in increased negative regulation of colon smooth muscle contraction], in Colon (PMID 7556392)

Compound: Serotonin (MeSH D012701)
